exophillic acid biosynthetic gene cluster (FunBGCs FBGC00752)

Organism: Exophiala xenobiotica SDU 039
Core enzymes: NR-PKS, HR-PKS

Genes, in cluster order
- exoA (XGU11847.1): polyketide synthase ExoA
- exoB (XGU11843.1): RTA1 domain-containing protein ExoB
- exoC (XGU11844.1): glycosyltransferase ExoC
- exoD (XGU11845.1): ABC transporter ExoD
- exoE (XGU11846.1): polyketide synthase ExoE

References: PMID 39303077, doi:10.1021/acs.orglett.4c03024